6,9-linoleate (cpd25308) in ModelSEED biochemistry

formula C18H31O2, charge -1, mass 280.0; SMILES CCCCCCCC/C=C\C/C=C\CCCCC(=O)[O-]; InChIKey ZMKDEQUXYDZSNN-UTJQPWESSA-M

Synonyms: (6Z,9Z)-octadecadi-6,9-enoate; (6Z,9Z)-octadecadienoate; (6Z,9Z)-octadecadienoic acid; 6,9-linoleic acid; 6Z,9Z-octadecadienoate; 6Z,9Z-octadecadienoic acid; isolinoleate; isolinoleic acid

MetaCyc CPD-8478

Formed in:
- H2O + NADP + 9-octadecenal <=> NADPH + 4 H+ + 6,9-linoleate (rxn36466, EC 1.2.1.5)
- H2O + NAD + 9-octadecenal <=> NADH + 4 H+ + 6,9-linoleate (rxn36467, EC 1.2.1.5)